Kinetic measurements of one enzymatic reaction
Escherichia coli: nitric oxide dioxygenase (EC 1.14.12.17), hmp (P24232). Source: Escherichia coli flavohemoglobin is an efficient alkylhydroperoxide reductase (PMID 12663656).
  - forward direction; rate law Michaelis-Menten; recombinant; pH 7, 25 °C; concentration(unknown compound) 2e-07 to 1e-06 M, Vmax 4.273e-05 ± 2.583e-06 mol s^-1 g^-1, concentration(NADH) 0.00025 M, Km(Cumene hydroperoxide) 5.5e-05 ± 1.5e-05 M
  - forward direction; inhibited by Carbon monoxide; rate law Competitive inhibition; recombinant; pH 7, 25 °C; Ki(Carbon monoxide) 2e-07 M, concentration(NADH) 0.00025 M, concentration(unknown compound) 2e-07 to 1e-06 M

Reaction: NADH + H+ + Cumene hydroperoxide <-> NAD+ + H2O + 2-Phenyl-2-propanol (SABIO-RK)